GcvA regulon
Salmonella typhimurium LT2, RegPrecise 3

Biological process: Glycine metabolism
Effector: Glycine
Regulator family: LysR
Regulator locus tag: STM2982
Regulog: GcvA - Enterobacteriales
Regulator type: Transcription factor
Regulation mode: dual
Size: 4 genes in 2 operons
Method: comparative genomics reconstruction; positions are relative to the first gene's start codon

Regulated operons:
- gcvT-gcvH-gcvP. Sites: TTGAAATAATCTAAT at -373 (score 5.3); ATTATATTTTCTAAT at -341 (score 5.1). Genes: gcvT (STM3055): Aminomethyltransferase (glycine cleavage system T protein) (EC 2.1.2.10); gcvH (STM3054): Glycine cleavage system H protein; gcvP (STM3053): Glycine dehydrogenase [decarboxylating] (glycine cleavage system P protein) (EC 1.4.4.2).
- gcvA. Site: ATTAAAAAAACTAAT at -70 (score 5.5). Genes: gcvA (STM2982): Glycine cleavage system transcriptional activator GcvA.
